Ligand: HSPA4
Organism: Homo sapiens
Protein name: Heat shock 70 kDa protein 4

Receptors in cell-cell communication lists:
1. TLR4 (Toll-like receptor 4): listed by CellTalkDB, ConnectomeDB2025, LIANA consensus; inferred from the human pair; PMID 27925208
2. LRP1 (Prolow-density lipoprotein receptor-related protein 1): listed by ConnectomeDB2025; inferred from the human pair; PMID 27925208